Possible Homo sapiens genes, matched automatically to the figure's text: IL17RC, ARID5A, TRAF2, CEBPB, NFKBIZ

Caption: Upon IL-17 stimulation, Arid5a expression is increased and this RNP is recruited to TRAF2. Arid5a promotes the mRNA stability of multiple genes, including cytokines and chemokines as well as the transcription factor Nfkbiz (IκBξ). Additionally, Arid5a enhances the translation of Nfkbiz and Cebpb, transcription factors that in turn regulate downstream genes such as Lcn2, which are not intrinsically unstable. Thus, Arid5a is a central player in the post-transcriptional IL-17 signaling cascade.
Paper: IL-17 integrates multiple self-reinforcing, feed-forward mechanisms through the RNA-binding protein Arid5a. Nilesh Amatya, et al. Sci Signal. 2018 Oct 9;11(551):eaat4617. PMC6188668, F7
Pathway figure: Arid5a in the IL-17R signaling pathway
